6-hydroxymethyl dihydropterin (cpd29670) in ModelSEED biochemistry

formula C7H9N5O2, charge 0

BiGG 2ahhmp, 6hmhpt

Formed in:
- Dihydroneopterin <=> Glycolaldehyde + 6-hydroxymethyl dihydropterin (rxn30011)
Consumed in:
- ATP + 6-hydroxymethyl dihydropterin <=> AMP + H+ + 2-Amino-4-hydroxy-6-hydroxymethyl-7-8-dihydropteridinediphosphate (rxn30033)